Pathway figure: Signaling pathways involved in CTGF-induced VEGF expression and angiogenesis in human synovial fibroblasts
Paper: CTGF increases vascular endothelial growth factor-dependent angiogenesis in human synovial fibroblasts by increasing miR-210 expression. S-C Liu, et al. Cell Death Dis. 2014 Oct;5(10):e1485. PMC4649533, Figure 7
Automatic matches of the figure's words to Mus musculus gene names (unchecked): Pbk, Elk1, Hif1a

Caption: Schematic diagram of signaling pathways involved in CTGF-induced VEGF expression and angiogenesis in human synovial fibroblasts. CTGF activates PI3K, AKT, ERK, and NF-κB/ELK1 pathway, leading to the upregulation of miR-210, contributing to inhibit the GPD1L expression and PHD2 activity, promoting the HIF-1α-dependent VEGF expression and angiogenesis in human synovial fibroblasts
